Integrative Gene Regulatory Network Analysis Reveals Light-Induced Regional Gene Expression Phase Shift Programs in the Mouse Suprachiasmatic Nucleus
Integrative Gene Regulatory Network Analysis Reveals Light-Induced Regional Gene Expression Phase Shift Programs in the Mouse Suprachiasmatic Nucleus. Haisun Zhu, et al. PLoS One. 2012;7(5):e37833. PMC3360606, F1

A) An illustration of light signal's progression through the core and shell of the SCN. Major functional groups are highlighted including membrane receptors, cellular signal pathways, immediate early gene activations, and circadian oscillator. B) A consolidated view of an SCN neuron. Genes listed were used in the qPCR assay, and focus on the circadian clock and genes involved in mediating its response to light. Definitive gene functions are shown in solid arrows. Implied gene functions are shown in dashed arrows.

Automatic matches of the figure's words to Homo sapiens gene names (unchecked): FOS, JUN, DUSP14, NPAS2, CRY2, GRP, BRS3, NMBR, VIP, AVP, CLOCK
